Pathway figure: Schematic diagram for NLR-related protein 3 (NLRP3) inflammasome activation
Paper: S100 proteins as a key immunoregulatory mechanism for NLRP3 inflammasome. Shahinur Acter, et al. Front Immunol. 2025;16(NA). PMC12422935, F3
Possible Homo sapiens genes, matched automatically to the figure's text: ADM, YME1L1, TLR1, TLR2, TLR3, TLR4, TLR5, TLR6, TLR7, TLR8, TLR9, TLR10, MYD88, CD40, ARHGEF7, ASCC1, H3P40, RELA, SYT1, GORASP1, WNK1, IL1A, IL1B, P2RX7, ATP8A2

Caption: A schematic diagram for NLR-related protein 3 (NLRP3) inflammasome activation. A number of stimuli trigger the activation of NLRP3, which secretes interleukin (IL)-1β and IL-18. Diverse pathogen-associated molecular patterns (PAMP) and/or DAMP stimulation potentiate two signals that activate the NLRP3 inflammasome. Signal 1 activation leads to the expression of the pro-IL-1β gene and the production of the pro-IL-1β protein through the toll-like receptor (TLR)-MyD88-NFκB signaling pathway. Signal 2 is a critical step in inflammasome activation. These signals or agonists trigger the assembly of a large macromolecular complex through the recruitment of the apoptosis-associated speck-like protein containing a C-terminal caspase-recruitment domain adaptor protein and pro-caspase-1 to NLRP3. Several mechanisms have been suggested for NLRP3 inflammasome activation, including pore formation through P2X7 receptor and K+ efflux, mitochondrial reactive oxygen species generation, phagocytic pathway activation by particulate or crystalline structures (e.g., monosodium urate crystals, aluminum potassium sulfate, or silica nanoparticles), and lysosome rupture. The molecular mechanisms by which NLRP3 inflammasome activation occurs are not yet fully understood. ATP, adenosine triphosphate
